A KEGG ortholog group

## Functional classification
KEGG Orthology (KO) > Not Included in Pathway or Brite > Unclassified: metabolism > Enzymes with EC numbers
Enzymes > 2. Transferases > 2.4  Glycosyltransferases > 2.4.1  Hexosyltransferases > 2.4.1.374  this ortholog

This ortholog is beta-1,2-mannooligosaccharide synthase.
KEGG ortholog K23982
Symbol: MTP1_2
EC: 2.4.1.374

## Cross-references
CAZy: GT108

## References
Sernee MF et al. A Family of Dual-Activity Glycosyltransferase-Phosphorylases Mediates Mannogen Turnover and Virulence in Leishmania Parasites. Cell Host Microbe 26:385-399.e9 (2019) PMID:31513773
